MNXR110567: R06822

Reaction: vitexin = apigenin
Not balanced or not checked.

The same reaction in each source database:
- KEGG R06822: Apigenin <=> Vitexin
- ModelSEED rxn04637 (R06822): Apigenin = Vitexin
